Relations of Homo sapiens LINC02795 in Comparative Toxicogenomics Database, through Pathway Commons

LINC02795 is affected by sodium arsenite [PMID 34032870].